3,4',5-trihydroxystilbene biosynthesis in Petroselinum crispum (Parsley) (Petroselinum hortense)

Class: Phytoalexin biosynthesis

Sub-pathway: 3,4',5-trihydroxystilbene from trans-4-coumarate
Step 1 of 2: 4-coumarate--CoA ligase 1, gene 4CL1, UniProt P14912, EC 6.2.1.12
  (E)-4-coumarate + ATP + CoA => (E)-4-coumaroyl-CoA + AMP + diphosphate [RHEA:19641]
  (E)-4-coumarate + ATP + H(+) => (E)-4-coumaroyl-AMP + diphosphate [RHEA:72419]
  (E)-4-coumaroyl-AMP + CoA => (E)-4-coumaroyl-CoA + AMP + H(+) [RHEA:72423]
  Cofactors: Mg(2+)
  Evidence for the pathway: by similarity
Step 1 of 2: 4-coumarate--CoA ligase 2, gene 4CL2, UniProt P14913, EC 6.2.1.12
  (E)-4-coumarate + ATP + CoA => (E)-4-coumaroyl-CoA + AMP + diphosphate [RHEA:19641]
  (E)-4-coumarate + ATP + H(+) => (E)-4-coumaroyl-AMP + diphosphate [RHEA:72419]
  (E)-4-coumaroyl-AMP + CoA => (E)-4-coumaroyl-CoA + AMP + H(+) [RHEA:72423]
  Cofactors: Mg(2+)
  Evidence for the pathway: by similarity
